7-cyano-7-deazaguanine biosynthesis in Desulfotalea psychrophila (strain LSv54 / DSM 12343)

Class: Purine metabolism

Member: 7-cyano-7-deazaguanine synthase, gene queC (DP0167), UniProt Q6ARX9, EC 6.3.4.20
  7-carboxy-7-carbaguanine + NH4(+) + 2 ATP => 7-cyano-7-carbaguanine + 2 AMP + 2 diphosphate + 2 H(+) [RHEA:27982]
  7-carboxy-7-carbaguanine + ATP + H(+) => 7-carboxyadenylyl-7-carbaguanine + diphosphate [RHEA:85175]
  7-carboxyadenylyl-7-carbaguanine + NH4(+) => 7-amido-7-carbaguanine + AMP + 2 H(+) [RHEA:85179]
  7-amido-7-carbaguanine + ATP => 7-iminomethyladenylyl-7-carbaguanine + diphosphate [RHEA:85183]
  7-iminomethyladenylyl-7-carbaguanine => 7-cyano-7-carbaguanine + AMP + H(+) [RHEA:85187]
  Cofactors: Zn(2+)
  Function: Catalyzes the ATP-dependent conversion of 7-carboxy-7-deazaguanine (CDG) to 7-cyano-7-deazaguanine (preQ(0)).
  Evidence for the pathway: by sequence model
